Glycolysis in Burkholderia mallei (strain SAVP1)

Class: Carbohydrate degradation

Sub-pathway: D-glyceraldehyde 3-phosphate and glycerone phosphate from D-glucose
Step 2 of 4: Glucose-6-phosphate isomerase, gene pgi (BMASAVP1_A1942), UniProt A1V4V8, EC 5.3.1.9
  alpha-D-glucose 6-phosphate = beta-D-fructose 6-phosphate [RHEA:11816]
  Location: Cytoplasm
  Evidence for the pathway: by sequence model

Sub-pathway: pyruvate from D-glyceraldehyde 3-phosphate
Step 3 of 5: 2,3-bisphosphoglycerate-dependent phosphoglycerate mutase, gene gpmA (BMASAVP1_A0181), UniProt A1UZX9, EC 5.4.2.11
  (2R)-2-phosphoglycerate = (2R)-3-phosphoglycerate [RHEA:15901]
  Function: Catalyzes the interconversion of 2-phosphoglycerate and 3-phosphoglycerate.
  Evidence for the pathway: by sequence model
Step 4 of 5: Enolase, gene eno (BMASAVP1_A2193), UniProt A1V5K2, EC 4.2.1.11
  (2R)-2-phosphoglycerate = phosphoenolpyruvate + H2O [RHEA:10164]
  Cofactors: Mg(2+)
  Location: Cytoplasm. Secreted. Cell surface
  Evidence for the pathway: by sequence model
